Pathway: L-valine biosynthesis
Organism: Cereibacter sphaeroides (strain ATCC 17023 / DSM 158 / JCM 6121 / CCUG 31486 / LMG 2827 / NBRC 12203 / NCIMB 8253 / ATH 2.4.1.) (Rhodobacter sphaeroides)

Class: Amino-acid biosynthesis

Sub-pathway: L-valine from pyruvate
Step 2 of 4: Ketol-acid reductoisomerase (NADP(+)), gene ilvC (RHOS4_04460), UniProt Q3J5C0, EC 1.1.1.86
  (2R)-2,3-dihydroxy-3-methylbutanoate + NADP(+) = (2S)-2-acetolactate + NADPH + H(+) [RHEA:22068]
  (2R,3R)-2,3-dihydroxy-3-methylpentanoate + NADP(+) = (S)-2-ethyl-2-hydroxy-3-oxobutanoate + NADPH + H(+) [RHEA:13493]
  Cofactors: Mg(2+)
  Function: Involved in the biosynthesis of branched-chain amino acids (BCAA). Catalyzes an alkyl-migration followed by a ketol-acid reduction of (S)-2-acetolactate (S2AL) to yield (R)-2,3-dihydroxy-isovalerate. In the isomerase reaction, S2AL is rearranged via a Mg-dependent methyl migration to produce 3-hydroxy-3-methyl-2-ketobutyrate (HMKB). In the reductase reaction, this 2-ketoacid undergoes a metal-dependent reduction by NADPH to yield (R)-2,3-dihydroxy-isovalerate.
  Evidence for the pathway: by sequence model
Step 3 of 4: Dihydroxy-acid dehydratase, gene ilvD (RHOS4_31220), UniProt Q3IXP4, EC 4.2.1.9
  (2R)-2,3-dihydroxy-3-methylbutanoate => 3-methyl-2-oxobutanoate + H2O [RHEA:24809]
  (2R,3R)-2,3-dihydroxy-3-methylpentanoate => (S)-3-methyl-2-oxopentanoate + H2O [RHEA:27694]
  Cofactors: [2Fe-2S] cluster, Mg(2+)
  Evidence for the pathway: by sequence model
